Organism: Mus musculus
Source: iPTMnet
Note: the organism is that of the substrates

Substrates (phosphorylation sites) (2):
- Mapt (microtubule-associated protein tau): S554 (UniProt); PMID 15705853
- Pak1 (p21 (RAC1) activated kinase 1): T423 (UniProt); PMID 22669945

Enzyme: BRSK2
